Cholesterol (part 4 of 5)
Rattus norvegicus, Comparative Toxicogenomics Database, MeSH D002784

- Fatty Acids, Omega-3 affects the reaction [[Acetaminophen affects cholesterol metabolic process] which results in increased abundance of Cholesterol], in Serum (PMID 32909844)
- [Fenitrothion affects cholesterol metabolic process] which results in increased abundance of Cholesterol, in Serum (PMID 34968465)
- [Ficusin affects cholesterol metabolic process] which results in increased abundance of Cholesterol, in Serum (PMID 33317360)
- fisetin inhibits the reaction [[Arsenic affects cholesterol metabolic process] which results in increased abundance of Cholesterol], in Plasma (PMID 36813806)
- [Folic Acid co-treated with Melatonin] inhibits the reaction [[Carbon Tetrachloride affects cholesterol metabolic process] which results in increased abundance of Cholesterol], in Plasma (PMID 23374533)
- [Fructose affects cholesterol metabolic process] which results in increased abundance of Cholesterol, in Serum (PMID 31661889)
- [[Fructose co-treated with Dietary Fats] affects cholesterol metabolic process] which results in increased abundance of Cholesterol, in Plasma (PMID 32259528)
- [[Fructose co-treated with Dietary Fats] affects cholesterol metabolic process] which results in increased abundance of Cholesterol, in Liver (PMID 32259528)
- Fructose promotes the reaction [[bisphenol A affects cholesterol metabolic process] which results in increased abundance of Cholesterol], in Serum (PMID 31661889)
- Gallic Acid affects the reaction [[[Dietary Fats co-treated with Dust] affects cholesterol metabolic process] which affects the abundance of Cholesterol], in Serum (PMID 34745924)
- Gallic Acid inhibits the reaction [[Dust affects cholesterol metabolic process] which results in increased abundance of Cholesterol], in Serum (PMID 33953864)
- gamma-sitosterol inhibits the reaction [[[Dietary Fats co-treated with Sucrose] affects cholesterol metabolic process] which results in increased abundance of Cholesterol], in Serum (PMID 39986364)
- [Genistein affects cholesterol metabolic process] which results in decreased abundance of Cholesterol, in Plasma (PMID 39954026)
- [geraniol results in increased cholesterol metabolic process] which results in decreased abundance of Cholesterol, in Serum (PMID 25574396)
- Glyburide inhibits the reaction [[[Dietary Sugars co-treated with Dietary Fats co-treated with Streptozocin] affects cholesterol metabolic process] which results in increased abundance of Cholesterol], in Plasma (PMID 36510688)
- Hesperidin inhibits the reaction [[Dichlorvos affects cholesterol metabolic process] which results in increased abundance of Cholesterol], in Liver (PMID 39733793)
- [hexafluoron affects cholesterol metabolic process] which results in increased abundance of Cholesterol, in Serum (PMID 34993831)
- [Hydrogen Peroxide affects cholesterol metabolic process] which results in increased abundance of Cholesterol, in Blood (PMID 29463041)
- icariin inhibits the reaction [[Dietary Fats affects cholesterol metabolic process] which results in increased abundance of Cholesterol], in Serum (PMID 37888945)
- [imidacloprid affects cholesterol metabolic process] which results in increased abundance of Cholesterol, in Serum (PMID 34993831)
- [Isoproterenol affects cholesterol metabolic process] which results in increased abundance of Cholesterol, in Serum (PMID 32329363)
- [Isoproterenol affects cholesterol metabolic process] which results in increased abundance of Cholesterol, in Plasma (PMID 33242989)
- [Isoproterenol affects cholesterol metabolic process] which results in increased abundance of Cholesterol, in Heart (PMID 32757845, 33242989)
- [Isoproterenol affects cholesterol metabolic process] which results in increased abundance of Cholesterol, in Liver (PMID 32757845)
- Jiangzhining extract inhibits the reaction [[Dietary Fats affects cholesterol metabolic process] which results in increased abundance of Cholesterol], in Plasma (PMID 33596472)
- [Lamotrigine affects cholesterol metabolic process] which results in increased abundance of Cholesterol, in Serum (PMID 38050455)
- [lead acetate affects cholesterol metabolic process] which results in increased abundance of Cholesterol, in Serum (PMID 33856607)
- [Letrozole affects cholesterol metabolic process] which results in increased abundance of Cholesterol, in Plasma (PMID 33359182)
- [Letrozole affects cholesterol metabolic process] which results in increased abundance of Cholesterol, in Serum (PMID 33491863)
- [[lipopolysaccharide, Escherichia coli O111 B4 co-treated with Galactosamine] affects cholesterol metabolic process] which results in increased abundance of Cholesterol, in Serum (PMID 35838105)
- [[lipopolysaccharide, Escherichia coli O111 B4 co-treated with Galactosamine] affects cholesterol metabolic process] which results in increased abundance of Cholesterol, in Kidney (PMID 35838105)
- [[lipopolysaccharide, Escherichia coli O111 B4 co-treated with Galactosamine] affects cholesterol metabolic process] which results in increased abundance of Cholesterol, in Liver (PMID 35838105)
- [Lipopolysaccharides affects cholesterol metabolic process] which results in increased abundance of Cholesterol, in Portal Vein, Endothelium (PMID 33677747)
- lithospermate B inhibits the reaction [[bisphenol A affects cholesterol metabolic process] which results in increased abundance of Cholesterol], in Liver (PMID 34165232)
- Lovastatin inhibits the reaction [[Cholesterol, Dietary affects cholesterol metabolic process] which results in increased abundance of Cholesterol], in Serum (PMID 35734936)
- [Malathion affects cholesterol metabolic process] which results in increased abundance of Cholesterol, in Plasma (PMID 36370973)
- mangiferin inhibits the reaction [[Streptozocin affects cholesterol metabolic process] which results in increased abundance of Cholesterol], in Plasma (PMID 37044004)
- Melatonin inhibits the reaction [[Carbon Tetrachloride affects cholesterol metabolic process] which results in increased abundance of Cholesterol], in Plasma (PMID 23374533)
- Metformin inhibits the reaction [[[Dietary Fats co-treated with Sucrose] affects cholesterol metabolic process] which results in increased abundance of Cholesterol], in Serum (PMID 39986364)
- Metformin inhibits the reaction [[Oleic Acid affects cholesterol metabolic process] which results in increased abundance of Cholesterol], in Liver, Cell Line, Transformed (PMID 39746502)
- Metformin inhibits the reaction [[Streptozocin affects cholesterol metabolic process] which results in increased abundance of Cholesterol], in Serum (PMID 33639173)
- Metformin inhibits the reaction [[[Streptozocin co-treated with Coconut Oil co-treated with Cholesterol] affects cholesterol metabolic process] which results in increased abundance of Cholesterol], in Plasma (PMID 31877369)
- Metformin inhibits the reaction [[[Streptozocin co-treated with Dietary Fats] affects cholesterol metabolic process] which results in increased abundance of Cholesterol], in Blood (PMID 33021114)
- [Monocrotophos affects cholesterol metabolic process] which results in increased abundance of Cholesterol, in Liver (PMID 32267039)
- myricetin inhibits the reaction [[Ethanol affects cholesterol metabolic process] which results in increased abundance of Cholesterol], in Serum (PMID 35156864)
- myrtenol inhibits the reaction [[Streptozocin affects cholesterol metabolic process] which results in increased abundance of Cholesterol], in Serum (PMID 34477272)
- nerolidol inhibits the reaction [[[Dietary Fats co-treated with Streptozocin] affects cholesterol metabolic process] which results in increased abundance of Cholesterol], in Serum (PMID 36169646)
- [NG-Nitroarginine Methyl Ester affects cholesterol metabolic process] which results in increased abundance of Cholesterol, in Serum (PMID 34797181)
- [N-(N-(3,5-difluorophenacetyl)alanyl)phenylglycine tert-butyl ester affects cholesterol metabolic process] which results in decreased abundance of Cholesterol, in Liver, Cell Line (PMID 36988346)
- N-(N-(3,5-difluorophenacetyl)alanyl)phenylglycine tert-butyl ester inhibits the reaction [[Diethylhexyl Phthalate affects cholesterol metabolic process] which results in increased abundance of Cholesterol], in Liver, Cell Line (PMID 36988346)
- nuciferine inhibits the reaction [[Streptozocin affects cholesterol metabolic process] which results in increased abundance of Cholesterol], in Plasma (PMID 33817209)
- nuciferine inhibits the reaction [[Streptozocin affects cholesterol metabolic process] which results in increased abundance of Cholesterol], in Liver (PMID 33817209)
- [Oils, Volatile results in increased cholesterol metabolic process] which results in decreased abundance of Cholesterol, in Serum (PMID 25574396)
- [Oleic Acid affects cholesterol metabolic process] which results in increased abundance of Cholesterol, in Liver, Cell Line, Transformed (PMID 39746502)
- oligochitosan analog inhibits the reaction [[Dietary Fats affects cholesterol metabolic process] which results in increased abundance of Cholesterol], in Feces (PMID 39577827)
- oligochitosan analog inhibits the reaction [[Dietary Fats affects cholesterol metabolic process] which results in increased abundance of Cholesterol], in Serum (PMID 39577827)
- [Olive Oil affects cholesterol metabolic process] which results in increased abundance of Cholesterol, in Serum (PMID 33217375)
- oxymatrine inhibits the reaction [[Oleic Acid affects cholesterol metabolic process] which results in increased abundance of Cholesterol], in Liver, Cell Line, Transformed (PMID 39746502)
- [Ozone affects cholesterol metabolic process] which results in increased abundance of Cholesterol, in Serum (PMID 33217375)
- Ozone promotes the reaction [[Coconut Oil affects cholesterol metabolic process] which results in increased abundance of Cholesterol], in Serum (PMID 33217375)
- Ozone promotes the reaction [[Olive Oil affects cholesterol metabolic process] which results in increased abundance of Cholesterol], in Serum (PMID 33217375)
- [Particulate Matter affects cholesterol metabolic process] which results in increased abundance of Cholesterol, in Serum (PMID 36603807)
- [perfluorooctane sulfonic acid affects cholesterol metabolic process] which results in decreased abundance of Cholesterol, in Serum (PMID 39894534)
- [Permethrin affects cholesterol metabolic process] which results in increased abundance of Cholesterol, in Plasma (PMID 34224971)
- Permethrin promotes the reaction [[Dietary Fats affects cholesterol metabolic process] which results in increased abundance of Cholesterol], in Plasma (PMID 34224971)
- Phosphocreatine inhibits the reaction [[Dietary Fats affects cholesterol metabolic process] which results in increased abundance of Cholesterol], in Serum (PMID 37648050)
- Pioglitazone inhibits the reaction [[Streptozocin affects cholesterol metabolic process] which results in increased abundance of Cholesterol], in Plasma (PMID 37044004)
- Plant Extracts inhibits the reaction [[[Streptozocin co-treated with Coconut Oil co-treated with Cholesterol] affects cholesterol metabolic process] which results in increased abundance of Cholesterol], in Plasma (PMID 31877369)
- [[Polychlorinated Biphenyls results in increased abundance of [Polychlorinated Biphenyls co-treated with Chlorodiphenyl (54% Chlorine)]] which affects cholesterol metabolic process] which results in increased abundance of Cholesterol, in Blood (PMID 34994547)
- [Polysaccharides affects cholesterol metabolic process] which results in decreased abundance of Cholesterol, in Blood (PMID 31626838)
- [Propylthiouracil affects cholesterol metabolic process] which results in increased abundance of Cholesterol, in Liver (PMID 34047416)
- purpurin anthraquinone inhibits the reaction [[[lipopolysaccharide, Escherichia coli O111 B4 co-treated with Galactosamine] affects cholesterol metabolic process] which results in increased abundance of Cholesterol], in Serum (PMID 35838105)
- purpurin anthraquinone inhibits the reaction [[[lipopolysaccharide, Escherichia coli O111 B4 co-treated with Galactosamine] affects cholesterol metabolic process] which results in increased abundance of Cholesterol], in Kidney (PMID 35838105)
- purpurin anthraquinone inhibits the reaction [[[lipopolysaccharide, Escherichia coli O111 B4 co-treated with Galactosamine] affects cholesterol metabolic process] which results in increased abundance of Cholesterol], in Liver (PMID 35838105)
- [Pyrethrins affects cholesterol metabolic process] which results in increased abundance of Cholesterol, in Serum (PMID 35678313)
- Quercetin inhibits the reaction [[[Streptozocin co-treated with Dietary Fats] affects cholesterol metabolic process] which results in increased abundance of Cholesterol], in Blood (PMID 33021114)
- Quercetin inhibits the reaction [[[Streptozocin co-treated with Niacinamide] affects cholesterol metabolic process] which results in increased abundance of Cholesterol], in Serum (PMID 37566541)
- Quercetin promotes the reaction [crocin inhibits the reaction [[[Streptozocin co-treated with Dietary Fats] affects cholesterol metabolic process] which results in increased abundance of Cholesterol]], in Blood (PMID 33021114)
- [raspberry ketone co-treated with Resveratrol] inhibits the reaction [[Carbon Tetrachloride affects cholesterol metabolic process] which results in increased abundance of Cholesterol], in Plasma (PMID 37009719)
- raspberry ketone inhibits the reaction [[Carbon Tetrachloride affects cholesterol metabolic process] which results in increased abundance of Cholesterol], in Plasma (PMID 37009719)
- Resveratrol analog inhibits the reaction [[bisphenol A affects cholesterol metabolic process] which results in increased abundance of Cholesterol], in Plasma (PMID 34067838)
- Resveratrol inhibits the reaction [[[2-cyano-N-((ethylamino)carbonyl)-2-(methoxyimino)acetamide co-treated with mancozeb] affects cholesterol metabolic process] which results in increased abundance of Cholesterol], in Serum (PMID 37009748)
- Resveratrol inhibits the reaction [[Carbon Tetrachloride affects cholesterol metabolic process] which results in increased abundance of Cholesterol], in Plasma (PMID 37009719)
- Resveratrol inhibits the reaction [[Fenitrothion affects cholesterol metabolic process] which results in increased abundance of Cholesterol], in Serum (PMID 34968465)
- [Rosuvastatin Calcium co-treated with Piracetam] inhibits the reaction [[[Sodium Chloride, Dietary co-treated with Cholesterol, Dietary co-treated with Coconut Oil] affects cholesterol metabolic process] which results in increased abundance of Cholesterol], in Serum (PMID 28441890)
- Rosuvastatin Calcium inhibits the reaction [[[Sodium Chloride, Dietary co-treated with Cholesterol, Dietary co-treated with Coconut Oil] affects cholesterol metabolic process] which results in increased abundance of Cholesterol], in Serum (PMID 28441890)
- SB 269970 inhibits the reaction [4-(2-methylthiophenyl)-N-(1,2,3,4-tetrahydronaphthalen-1-yl)-1-piperazinehexanamide inhibits the reaction [Dietary Fats promotes the reaction [[Isoproterenol affects cholesterol metabolic process] which results in increased abundance of Cholesterol]]], in Serum (PMID 32329363)
- SB 269970 inhibits the reaction [Dietary Fats promotes the reaction [[Isoproterenol affects cholesterol metabolic process] which results in increased abundance of Cholesterol]], in Serum (PMID 32329363)
- [[Sevoflurane co-treated with Dietary Fats] affects cholesterol metabolic process] which results in increased abundance of Cholesterol, in Plasma (PMID 35174938)
- Silymarin affects the reaction [[Acetaminophen affects cholesterol metabolic process] which results in increased abundance of Cholesterol], in Serum (PMID 32909844)
- Silymarin inhibits the reaction [[[Cadmium Chloride co-treated with Cadmium] affects cholesterol metabolic process] which results in increased abundance of Cholesterol], in Serum (PMID 36718047)
- Simvastatin inhibits the reaction [[Dietary Fats affects cholesterol metabolic process] which results in increased abundance of Cholesterol], in Liver (PMID 33383043, 39536891)
- Simvastatin inhibits the reaction [[Dietary Fats affects cholesterol metabolic process] which results in increased abundance of Cholesterol], in Plasma (PMID 33596472)
- Simvastatin inhibits the reaction [[Dietary Fats affects cholesterol metabolic process] which results in increased abundance of Cholesterol], in Serum (PMID 39536891)
- [[sodium arsenite results in increased abundance of Arsenic] which affects cholesterol metabolic process] which results in increased abundance of Cholesterol, in Heart (PMID 37906532)
- [[sodium arsenite results in increased abundance of Arsenic] which results in increased cholesterol metabolic process] which results in increased abundance of Cholesterol, in Testis (PMID 33127376)
- [[Sodium Chloride, Dietary co-treated with Cholesterol, Dietary co-treated with Coconut Oil] affects cholesterol metabolic process] which results in increased abundance of Cholesterol, in Serum (PMID 28441890)
- Spironolactone inhibits the reaction [[Letrozole affects cholesterol metabolic process] which results in increased abundance of Cholesterol], in Plasma (PMID 33359182)
- SREBF2 protein affects the reaction [[Lipopolysaccharides affects cholesterol metabolic process] which results in increased abundance of Cholesterol], in Portal Vein, Endothelium (PMID 33677747)
- [Streptozocin affects cholesterol metabolic process] which results in increased abundance of Cholesterol, in Serum (PMID 33639173, 34477272, 36627075)
- [Streptozocin affects cholesterol metabolic process] which results in increased abundance of Cholesterol, in Liver (PMID 33817209)
- [Streptozocin affects cholesterol metabolic process] which results in increased abundance of Cholesterol, in Plasma (PMID 33817209, 35305976, 37044004)
- [Streptozocin affects cholesterol metabolic process] which results in increased abundance of Cholesterol, in Aorta (PMID 35305976)
- [Streptozocin co-treated with Coconut Oil co-treated with Cholesterol] affects cholesterol metabolic process, in Plasma (PMID 31877369)
- [[Streptozocin co-treated with Coconut Oil co-treated with Cholesterol] affects cholesterol metabolic process] which results in increased abundance of Cholesterol, in Plasma (PMID 31877369)
- [[Streptozocin co-treated with Dietary Fats] affects cholesterol metabolic process] which results in increased abundance of Cholesterol, in Serum (PMID 37054934)
- [[Streptozocin co-treated with Dietary Fats] affects cholesterol metabolic process] which results in increased abundance of Cholesterol, in Blood (PMID 33021114)
- [[Streptozocin co-treated with Fructose] affects cholesterol metabolic process] which results in increased abundance of Cholesterol, in Plasma (PMID 34656705)
- [[Streptozocin co-treated with Fructose] affects cholesterol metabolic process] which results in increased abundance of Cholesterol, in Hypothalamus (PMID 34656705)
- [[Streptozocin co-treated with Fructose] affects cholesterol metabolic process] which results in increased abundance of Cholesterol, in Ovary (PMID 34656705)
- [[Streptozocin co-treated with Niacinamide] affects cholesterol metabolic process] which results in increased abundance of Cholesterol, in Serum (PMID 37566541)
- [sulforaphane affects cholesterol metabolic process] which results in increased abundance of Cholesterol, in Heart (PMID 37906532)
- sulforaphane inhibits the reaction [[[sodium arsenite results in increased abundance of Arsenic] which affects cholesterol metabolic process] which results in increased abundance of Cholesterol], in Heart (PMID 37906532)
- syringic acid inhibits the reaction [[Propylthiouracil affects cholesterol metabolic process] which results in increased abundance of Cholesterol], in Liver (PMID 34047416)
- [Tartrazine affects cholesterol metabolic process] which results in increased abundance of Cholesterol, in Serum (PMID 28239801)
- [Thioacetamide affects cholesterol metabolic process] which results in increased abundance of Cholesterol, in Portal Vein, Endothelium (PMID 33677747)
- thymoquinone inhibits the reaction [[Cisplatin affects cholesterol metabolic process] which results in increased abundance of Cholesterol], in Serum (PMID 33832332)
- Thyroxine inhibits the reaction [[Propylthiouracil affects cholesterol metabolic process] which results in increased abundance of Cholesterol], in Liver (PMID 34047416)
- Tramadol promotes the reaction [[Ethanol affects cholesterol metabolic process] which results in increased abundance of Cholesterol], in Serum (PMID 33645892)
- Tribulus extract inhibits the reaction [[Streptozocin affects cholesterol metabolic process] which results in increased abundance of Cholesterol], in Serum (PMID 36627075)
- [Triiodothyronine affects cholesterol metabolic process] which results in decreased abundance of Cholesterol, in Serum (PMID 34902352)
- [Triiodothyronine affects cholesterol metabolic process] which results in decreased abundance of Cholesterol, in Liver (PMID 34902352)
- Triiodothyronine inhibits the reaction [[BMS201038 affects cholesterol metabolic process] which results in increased abundance of Cholesterol], in Liver (PMID 34902352)
- [triphenyltin chloride affects cholesterol metabolic process] which results in increased abundance of Cholesterol, in Liver (PMID 37156404)
- [tyloxapol affects cholesterol metabolic process] which results in increased abundance of Cholesterol, in Serum (PMID 30905023)
- [Vitamin K 3 affects cholesterol metabolic process] which results in decreased abundance of Cholesterol, in Serum (PMID 30536483)
- [Vitamin K 3 affects cholesterol metabolic process] which results in decreased abundance of Cholesterol, in Testis (PMID 30536483)
- withaferin A inhibits the reaction [[Cholesterol, Dietary affects cholesterol metabolic process] which results in increased abundance of Cholesterol], in Serum (PMID 35734936)
- zingiberene inhibits the reaction [[Isoproterenol affects cholesterol metabolic process] which results in increased abundance of Cholesterol], in Plasma (PMID 33242989)
- zingiberene inhibits the reaction [[Isoproterenol affects cholesterol metabolic process] which results in increased abundance of Cholesterol], in Heart (PMID 33242989)
- [Cholesterol co-treated with Ergosterol] results in increased foam cell differentiation, in Aorta, Thoracic (PMID 25833014)
- Resveratrol inhibits the reaction [[Cholesterol co-treated with Ergosterol] results in increased foam cell differentiation], in Aorta, Thoracic (PMID 25833014)
- Metformin inhibits the reaction [[[Streptozocin co-treated with Coconut Oil co-treated with Cholesterol] affects glycogen metabolic process] which results in decreased abundance of Glycogen], in Liver (PMID 31877369)
- Plant Extracts inhibits the reaction [[[Streptozocin co-treated with Coconut Oil co-treated with Cholesterol] affects glycogen metabolic process] which results in decreased abundance of Glycogen], in Liver (PMID 31877369)
- [Streptozocin co-treated with Coconut Oil co-treated with Cholesterol] affects glycogen metabolic process, in Liver (PMID 31877369)
- [[Streptozocin co-treated with Coconut Oil co-treated with Cholesterol] affects glycogen metabolic process] which results in decreased abundance of Glycogen, in Liver (PMID 31877369)
- Metformin inhibits the reaction [[Streptozocin co-treated with Coconut Oil co-treated with Cholesterol] results in increased inflammatory response], in Liver (PMID 31877369)
- Plant Extracts inhibits the reaction [[Streptozocin co-treated with Coconut Oil co-treated with Cholesterol] results in increased inflammatory response], in Liver (PMID 31877369)
- [Streptozocin co-treated with Coconut Oil co-treated with Cholesterol] results in increased inflammatory response, in Liver (PMID 31877369)
- Cholesterol inhibits the reaction [Filipin results in increased lipid biosynthetic process], in Adipocytes, Cells, Cultured (PMID 4306506)
- [Sodium Glutamate affects lipid biosynthetic process] which results in increased abundance of Cholesterol, in Serum (PMID 34560825)
- Cholesterol inhibits the reaction [Filipin results in decreased lipid catabolic process], in Adipocytes, Cells, Cultured (PMID 4306506)
- [4-(1-(4-tert-butylphenyl)-2-oxo-4-pyrrolidinyl)methoxybenzoic acid results in increased lipid homeostasis] which results in decreased abundance of Cholesterol, in Plasma (PMID 12809954)
